phytoceramidase
KEGG ortholog K05848
Symbol: YPC1
EC: 3.5.1.-

Reactions catalysed
Phytoceramide + H2O <=> Fatty acid + Phytosphingosine (R06528)

Pathways
Sphingolipid metabolism (map00600)
Metabolic pathways (map01100)

Functional classification
Enzymes > 3. Hydrolases > 3.5  Acting on carbon-nitrogen bonds, other than peptide bonds > 3.5.1  In linear amides > 3.5.1.-

Genes in model organisms
Saccharomyces cerevisiae (budding yeast): YPC1

Cross-references
RN: R06528
GO: 0017040

References
Mao C et al. Cloning of an alkaline ceramidase from Saccharomyces cerevisiae. An enzyme with reverse (CoA-independent) ceramide synthase activity. J Biol Chem 275:6876-84 (2000) doi:10.1074/jbc.275.10.6876
